A drug

## Properties
* Formula: C6H8O7. C6H10N6O
* Exact mass: 374.1186
* Mol weight: 374.31

## Efficacy
* Antineoplastic, Alkylating agent

## Targets
* DNA
* RNA

## Class
* Antineoplastic
* DG01677  Alkylating agent

The drug described above: Dacarbazine citrate
KEGG drug D07772

## Classification
* Anatomical Therapeutic Chemical (ATC) classification > L ANTINEOPLASTIC AND IMMUNOMODULATING AGENTS > L01 ANTINEOPLASTIC AGENTS > L01A ALKYLATING AGENTS > L01AX Other alkylating agents > L01AX04 Dacarbazine
* Drug groups > Antineoplastic > DG01677  Alkylating agent > DG00680  Dacarbazine

## Comment
* ATC code: L01AX04
* Chemical structure group: DG00680
* Product (DG00680): D00288<JP/US>

## Cross-references
* CAS: 64038-56-8
* PubChem: 96024470
* LigandBox: D07772
